NFYB
Organism: Homo sapiens
Identifier: P25208
Protein name: Nuclear transcription factor Y subunit beta

Regulation collected from pathway and interaction resources:
- TP53 (Cellular tumor antigen p53) inhibits NFYB [HINT, HPRD, SPIKE; PMID 16959611, 23734815, 11096075, 15831478, 17145710]
- CIITA (MHC class II transactivator) activates NFYB [HPRD, Wang; PMID 11003667]
- RNF4 (E3 ubiquitin-protein ligase RNF4) activates NFYB [SIGNOR; PMID 15496512]
- Signalling regulators without a cited paper, each activates NFYB: RB1 [Wang]
- hsa-miR-485-3p targets the mRNA of NFYB [miRTarBase; PMID 21252292]
- Binding partners, no direction known: CEBPZ [HPRD, Lit-BM-17; PMID 11306579]; DRAP1 [HPRD, IntAct, SPIKE; PMID 16189514, 25416956, 16713569]; ELF1 [HPRD, SPIKE; PMID 9668064, 16189514]; EP300 [BioGRID, HINT, HPRD, SPIKE; PMID 9799238, 10075648]; GRB2 [SPIKE; PMID 20936779]; MYC [HPRD, Wang; PMID 11282029]; NFYA [BioGRID, CancerCellMap, Cui2007, HINT, HPRD, HuRI, IntAct, Lit-BM-17, NetPath, SPIKE, Wang; PMID 17098936, 8051128, 8754798, 15243141, 15831478, 16959611, 23332751, 31539186, 38470946, 25416956, 32296183, 12857729, 26496610, 17145710]; NFYC [Cui2007, HINT, HPRD, HuRI, IntAct, Lit-BM-17, NetPath, SPIKE, Wang; PMID 12401788, 23332751, 26496610, 31539186, 33138093, 33961781, 38470946, 9388234, 20936779, 21988832, 32296183, 8754798, 17145710]; POLE4 [HuRI, IntAct; PMID 25416956, 32296183]; TBP [HPRD, SPIKE; PMID 9153318, 16713569]; YBX3 [HPRD, SPIKE; PMID 9442396, 16189514]

Intercellular roles and location: intracellular
NetPath pathways: Transforming growth factor beta (TGF-beta) receptor